Reaction: water (CHEBI:15377) + L-argininium residue (CHEBI:29965) => L-citrulline residue (CHEBI:83397) + ammonium (CHEBI:28938)

Mechanism proposal 1 (rating 3 of 3): Calcium binding causes conformational changes that order the reaction centre. A nucleophilic attack is made by the thiol group of Cys 645 onto the zeta-carbon of peptidyl-L-arginine. The carboxyl groups of Asp 350 and Asp 473 activate the substrate by formation of hydrogen bonds and a salt bridge to increase the nucleophilicity of the zeta carbon. Cleavage of the bond between the zeta-carbon and the nu-nitrogen-2 to generate ammonia. The general base His 471 then activates water so that the water may undertake a nucleophilic attack. Hydrolysis of the tetrahedral adduct yields peptidyl-L-citrulline.
Step 1. His471 deprotonates Cys645 to activate it for nucleophilic attack.
Step 2. Cys647 nucleophilically attacks the guanidinum carbon of arginine. Within this step, His471 acts as a general acid, protonating the guanidinium group
Step 3. The tetrahedral collapses as ammonia leaves.
Step 4. His471 abstracts a proton from a water which activates it to nucleophilically attack the carbon of the C=N bond.
Step 5. The second tetrahedral intermediate formed protonates Cys645 which initiates the elimination resulting in the cleavage of the acyl-enzyme bond and the release of the citrullinated product.The ammonia released prior can accept a proton from His471 to return the active site to its native state.
Chemical components: bimolecular nucleophilic addition, enzyme-substrate complex formation, native state of enzyme regenerated, overall product formed, enzyme-substrate complex cleavage, rate-determining step, unimolecular elimination by the conjugate base, intermediate collapse, overall reactant used, intermediate formation, proton transfer
References: (PMID:15700232); (PMID:15247907); (PMID:24989433); (PMID:25621824)

Catalytic residues:
- Asp350 (Asp350 in PDB 1wd8 chain A, CATH 3.75.10.10): electrostatic stabiliser
- His471 (His471 in PDB 1wd8 chain A, CATH 3.75.10.10): proton acceptor, proton donor
- Asp473 (Asp473 in PDB 1wd8 chain A, CATH 3.75.10.10): electrostatic stabiliser
- Cys645 (Cys645 in PDB 1wd8 chain A, CATH 3.75.10.10): nucleofuge, nucleophile, proton acceptor, proton donor

The enzyme is protein-arginine deiminase (EC 3.5.3.15), M-CSA entry 594. Reference protein: PADI4 (Q9UM07) of Homo sapiens (Human).
In the presence of calcium ions, Protein-arginine deiminase (PAD) enzymes catalyse the post-translational modification reaction responsible for the formation of citrulline residues from protein-bound arginine residues. The gene for this enzyme is a susceptibility locus for rheumatoid arthritis.
